Organism: Homo sapiens
Source: CORUM
Cell line: HEK293T cells
Purification: bioluminescence resonance energy transfer
Reference: PMID 34032285

Subunits (4):
- ACKR3 (atypical chemokine receptor 3): Atypical chemokine receptor 3
- AVPR1A (arginine vasopressin receptor 1A): Vasopressin V1a receptor
- CXCR4 (C-X-C motif chemokine receptor 4): C-X-C chemokine receptor type 4
- ADRA1A (adrenoceptor alpha 1A): Alpha-1A adrenergic receptor

Complex: ACKR3-ADRA1A-AVPR1A-CXCR4 complex
The study provides evidence that chemokine (C-X-C motif) receptor 4, atypical chemokine receptor 3, alpha-1a-adrenoceptor, and arginine vasopressin receptor 1A form hetero-oligomers composed of 2-4 different protomers. Hetero-oligomerization per se and ligand binding to individual protomers regulate agonist-induced coupling to the signaling transducers of interacting receptor partners. The findings support the concept that receptor hetero-oligomers form supramolecular machineries with molecular signaling properties distinct from the individual protomers. These findings provide a mechanism for the phenomenon of context-dependent receptor function (PMID: 34032285).
Functions: G protein-coupled receptor signaling pathway; chemokine-mediated signaling pathway; adrenergic receptor signaling pathway
